Organism: Bartonella quintana (strain Toulouse) (Rochalimaea quintana)

Sub-pathway: isopentenyl diphosphate from 1-deoxy-D-xylulose 5-phosphate
Step 2 of 6: Bifunctional enzyme IspD/IspF, gene ispDF (BQ04980), UniProt Q6G164, EC 2.7.7.60, 4.6.1.12
  2-C-methyl-D-erythritol 4-phosphate + CTP + H(+) = 4-CDP-2-C-methyl-D-erythritol + diphosphate [RHEA:13429]
  4-CDP-2-C-methyl-D-erythritol 2-phosphate = 2-C-methyl-D-erythritol 2,4-cyclic diphosphate + CMP [RHEA:23864]
  Cofactors: a divalent metal cation
  Evidence for the pathway: by sequence model
Step 3 of 6: 4-diphosphocytidyl-2-C-methyl-D-erythritol kinase, gene ispE (BQ03230), UniProt Q6G0G3, EC 2.7.1.148
  4-CDP-2-C-methyl-D-erythritol + ATP = 4-CDP-2-C-methyl-D-erythritol 2-phosphate + ADP + H(+) [RHEA:18437]
  Function: Catalyzes the phosphorylation of the position 2 hydroxy group of 4-diphosphocytidyl-2C-methyl-D-erythritol.
  Evidence for the pathway: by sequence model
Step 4 of 6: Bifunctional enzyme IspD/IspF, gene ispDF (BQ04980), UniProt Q6G164, EC 2.7.7.60, 4.6.1.12
  2-C-methyl-D-erythritol 4-phosphate + CTP + H(+) = 4-CDP-2-C-methyl-D-erythritol + diphosphate [RHEA:13429]
  4-CDP-2-C-methyl-D-erythritol 2-phosphate = 2-C-methyl-D-erythritol 2,4-cyclic diphosphate + CMP [RHEA:23864]
  Cofactors: a divalent metal cation
  Evidence for the pathway: by sequence model
Step 5 of 6: 4-hydroxy-3-methylbut-2-en-1-yl diphosphate synthase (flavodoxin), gene ispG (BQ12180), UniProt Q6G104, EC 1.17.7.3
  (2E)-4-hydroxy-3-methylbut-2-enyl diphosphate + oxidized [flavodoxin] + H2O + 2 H(+) = 2-C-methyl-D-erythritol 2,4-cyclic diphosphate + reduced [flavodoxin] [RHEA:43604]
  Cofactors: [4Fe-4S] cluster
  Evidence for the pathway: by sequence model
Step 6 of 6: 4-hydroxy-3-methylbut-2-enyl diphosphate reductase, gene ispH (BQ03600), UniProt Q6G0C9, EC 1.17.7.4
  isopentenyl diphosphate + 2 oxidized [2Fe-2S]-[ferredoxin] + H2O = (2E)-4-hydroxy-3-methylbut-2-enyl diphosphate + 2 reduced [2Fe-2S]-[ferredoxin] + 2 H(+) [RHEA:24488]
  dimethylallyl diphosphate + 2 oxidized [2Fe-2S]-[ferredoxin] + H2O = (2E)-4-hydroxy-3-methylbut-2-enyl diphosphate + 2 reduced [2Fe-2S]-[ferredoxin] + 2 H(+) [RHEA:24825]
  Cofactors: [4Fe-4S] cluster
  Evidence for the pathway: by sequence model

Pathway: isopentenyl diphosphate biosynthesis via DXP pathway (isoprenoid biosynthesis) in Bartonella quintana (strain Toulouse) (Rochalimaea quintana).
